Organism: Homo sapiens
Source: DisGeNet, disease

Members (6):
- ABO, NOS2, PLA2G4A, PSCA, PTGS2, TGFB1

Category: Duodenal Ulcer